Pathway: S-adenosyl-L-methionine biosynthesis
Organism: Pseudomonas fluorescens (strain SBW25)

Class: Amino-acid biosynthesis

Sub-pathway: S-adenosyl-L-methionine from L-methionine
Step 1 of 1: S-adenosylmethionine synthase, gene metK (PFLU_5709), UniProt C3K3F5, EC 2.5.1.6
  L-methionine + ATP + H2O = S-adenosyl-L-methionine + phosphate + diphosphate [RHEA:21080]
  Cofactors: Mg(2+), K(+)
  Location: Cytoplasm
  Evidence for the pathway: by sequence model
